(Gal)4 (Glc)1 (GlcA)1 (*)2
KEGG glycan G12700

Properties
Composition: (Gal)4 (Glc)1 (GlcA)1 (*)2

Cross-references
GlyTouCan: G67390CA
JCGGDB: JCGG-STR026538

References
Nath K and Chakraborty AK. Studies of the primary structure of the capsular polysaccharide from Klebsiella serotype K15. Carbohydr Res 161:91-6 (1987) PMID:3568000
